superpathway of chorismate metabolism (part 1 of 2)

Organisms with evidence: Escherichia coli K-12 substr. MG1655
Source: MetaCyc
The source copy stores no step order; order and directions below are inferred from shared metabolites.

Reaction steps (part 1 of 2):
1. phosphoenolpyruvate + D-erythrose 4-phosphate + H2O <=> 3-deoxy-D-arabino-heptulosonate 7-phosphate + phosphate (EC 2.5.1.54; DAHPSYN-RXN)
   enzyme: 3-deoxy-7-phosphoheptulonate synthase [Escherichia coli], encoded by aroG (b0754); cofactors: Fe2+; inhibited by 2-phospho-D-glycerate (competitive), L-alanine, 3-methylphosphoenolpyruvate (competitive), L-dihydrophenylalanine, L-phenylalanine (allosteric), 2,3-diphospho-D-glycerate (competitive), β-2-thienyl-D,L-Alanine, 3-propylphosphoenolpyruvate (competitive); located in cytosol
   enzyme: 3-deoxy-7-phosphoheptulonate synthase [Escherichia coli], encoded by aroH (b1704); activated by Fe2+; inhibited by L-tryptophan; located in cytosol
   enzyme: DAHP synthase, gene not recorded (protein AroA); activated by Co2+, Cd2+; inhibited by prephenate (allosteric), 3-bromopyruvate, Cu2+, p-hydroxymercuribenzoate, chorismate (allosteric)
   enzyme: 3-deoxy-7-phosphoheptulonate synthase [Escherichia coli], encoded by aroF (b2601); inhibited by phosphate (noncompetitive), L-tyrosine (competitive), 3-deoxy-D-arabino-heptulosonate 7-phosphate; located in cytosol
   enzyme: 3-deoxy-7-phosphoheptulonate synthase [Bacillus subtilis], encoded by aroA
2. 3-deoxy-D-arabino-heptulosonate 7-phosphate => 3-dehydroquinate + phosphate (EC 4.2.3.4; 3-DEHYDROQUINATE-SYNTHASE-RXN)
   enzyme: 3-dehydroquinate synthase [Escherichia coli], encoded by aroB (b3389); cofactors: Zn2+, NAD+, Co2+; inhibited by α-(2,6-anhydro-3-deoxy-D-arabino-heptulopyranosid)onate 7-phosphonate (competitive), 2-O-methyl cyclic 3-deoxy-D-arabino-heptulosonate 7-phosphate, β-(2,6-anhydro-3-deoxy-D-arabino-heptulopyranosid)onate 7-phosphate (competitive), a oxygen substituted quinate, 3-deoxy-D-arabino-heptulosonate 7-phosphate (competitive), α-(2,6-anhydro-3-deoxy-D-arabino-heptulopyranosid)onate 7-phosphate (competitive), NAD+; located in cytosol
   enzyme: 3-dehydroquinate synthase [Saccharomyces cerevisiae], encoded by ARO1 (YDR127W); located in cytosol
   enzyme: 3-dehydroquinate synthase, gene not recorded; cofactors: Mn2+, NAD+; inhibited by NADH, Cd2+, Cu2+
   enzyme: 3-dehydroquinate synthase [Bacillus subtilis], encoded by aroB; located in cytosol
3. 3-dehydroquinate <=> H2O + 3-dehydroshikimate (EC 4.2.1.10; 3-DEHYDROQUINATE-DEHYDRATASE-RXN)
   enzyme: dehydroquinate dehydratase [Gluconobacter oxydans], encoded by GOX0437 (Q5FTS6)
   enzyme: 3-dehydroquinate dehydratase [Methanococcus maripaludis], encoded by aroD (MMP1394)
   enzyme: 3-dehydroquinate dehydratase [Saccharomyces cerevisiae], encoded by ARO1 (YDR127W); located in cytosol
   enzyme: dehydroquinate dehydratase [Acinetobacter sp. ADP1], encoded by quiB (ACIAD1713)
   enzyme: dehydroquinate dehydratase [Arabidopsis thaliana], encoded by AT3G06350 (At3g06350); located in chloroplast, chloroplast stroma
   enzyme: 3-dehydroquinate dehydratase [Amycolatopsis methanolica], encoded by aroQ (P46380)
   enzyme: 3-dehydroquinate dehydratase, gene not recorded (protein AroC)
   enzyme: 3-dehydroquinate dehydratase [Corynebacterium glutamicum], encoded by qsuC (cgR_0494)
   enzyme: 3-dehydroquinate dehydratase [Escherichia coli], encoded by aroD (b1693); inhibited by succinate (competitive), diethylpyrocarbonate, acetate (competitive), sodium tetrahydridoborate, chloride (competitive), 3-dehydroquinate; located in cytosol
   enzyme: 3-dehydroquinate dehydratase [Bacillus subtilis], encoded by aroC
4. H+ + 3-dehydroshikimate + NADPH => shikimate + NADP+ (EC 1.1.1.25; SHIKIMATE-5-DEHYDROGENASE-RXN)
   enzyme: shikimate dehydrogenase [Escherichia coli], encoded by aroE (b3281); inhibited by shikimate (mixed); located in cytosol
   enzyme: shikimate dehydrogenase [Arabidopsis thaliana], encoded by AT3G06350 (At3g06350); located in chloroplast, chloroplast stroma
   enzyme: shikimate dehydrogenase [Methanocaldococcus jannaschii], encoded by aroE (MJ1084); cofactors: Zn2+
   enzyme: shikimate dehydrogenase [Saccharomyces cerevisiae], encoded by ARO1 (YDR127W); located in cytosol
   enzyme: shikimate dehydrogenase [Bacillus subtilis], encoded by aroD
5. shikimate + ATP => H+ + shikimate 3-phosphate + ADP (EC 2.7.1.71; SHIKIMATE-KINASE-RXN)
   enzyme: shikimate kinase, gene not recorded; cofactors: Mg2+; inhibited by shikimate 3-phosphate, ADP, prephenate (allosteric), chorismate (allosteric), EDTA, p-hydroxymercuribenzoate
   enzyme: shikimate kinase [Arabidopsis thaliana], encoded by SK2 (At4g39540), SK1 (At2g21940); cofactors: Mg2+
   enzyme: shikimate kinase [Methanocaldococcus jannaschii], encoded by aroK (MJ1440)
   enzyme: shikimate kinase [Escherichia coli], encoded by aroL (b0388); cofactors: Mg2+; located in cytosol
   enzyme: shikimate kinase [Escherichia coli], encoded by aroK (b3390); located in cytosol
   enzyme: shikimate kinase [Saccharomyces cerevisiae], encoded by ARO1 (YDR127W); located in cytosol
   enzyme: shikimate kinase [Bacillus subtilis], encoded by aroI
6. shikimate 3-phosphate + phosphoenolpyruvate <=> 5-enolpyruvoyl-shikimate 3-phosphate + phosphate (EC 2.5.1.19; 2.5.1.19-RXN)
   enzyme: 5-enolpyruvoylshikimate-3-phosphate synthase, gene not recorded; activated by Na+, K+, Rb+, ammonium, Li+, Cs+; inhibited by glyphosate (competitive)
   enzyme: 3-phosphoshikimate 1-carboxyvinyltransferase [Saccharomyces cerevisiae], encoded by ARO1 (YDR127W); located in cytosol
   enzyme: 3-phosphoshikimate 1-carboxyvinyltransferase [Escherichia coli], encoded by aroA (b0908); activated by phosphoenolpyruvate; inhibited by pyridoxal 5'-phosphate, pyruvate, glyphosate (competitive), 5-enolpyruvoyl-shikimate 3-phosphate, 3-bromopyruvate; located in cytosol
   enzyme: 3-phosphoshikimate 1-carboxyvinyltransferase [Bacillus subtilis], encoded by aroE
7. 5-enolpyruvoyl-shikimate 3-phosphate => phosphate + chorismate (EC 4.2.3.5; CHORISMATE-SYNTHASE-RXN)
   enzyme: chorismate synthase, gene not recorded; cofactors: a reduced flavin
   enzyme: chorismate synthase [Escherichia coli], encoded by aroC (b2329); cofactors: FMNH2; inhibited by (6S)-6-fluoro-5-enolpyruvoylshikimate 3-phosphate (competitive), (6R)-6-fluoro-5-enolpyruvoylshikimate 3-phosphate (competitive); located in cytosol
   enzyme: chorismate synthase [Bacillus subtilis], encoded by aroF
8. L-phenylalanine + 2-oxoglutarate <=> 3-phenyl-2-oxopropanoate + L-glutamate (EC 2.6.1.1, 2.6.1.57, 2.6.1.27; RXN-10814)
   enzyme: glutamate:phenylalanine aminotransferase [Cucumis melo], encoded by ArAT1 (D7F4K3)
   enzyme: phenylalanine transaminase [Escherichia coli], encoded by ilvE (b3770); located in cytosol
   enzyme: phenylalanine transaminase [Escherichia coli], encoded by aspC (b0928); cofactors: pyridoxal 5'-phosphate; inhibited by maleate (competitive), 2-methylaspartate (allosteric); located in cytosol
   enzyme: L-phenylalanine:2-oxoglutarate aminotransferase [Arabidopsis thaliana], encoded by TAA1 (At1g70560); located in cytoplasm
   enzyme: L-phenylalanine aminotransferase [Rattus norvegicus], encoded by Got2 (P00507)
   enzyme: L-phenylalanine:2-oxoglutarate aminotransferase [Saccharomyces cerevisiae], encoded by ARO8 (YGL202W); cofactors: pyridoxal 5'-phosphate
   enzyme: glutamate:phenylpyruvate aminotransferase, gene not recorded (protein aromatic amino acid transaminase)
   enzyme: phenylalanine aminotransferase [Escherichia coli], encoded by tyrB (b4054); cofactors: pyridoxal 5'-phosphate; inhibited by 3-methyl-2-oxobutanoate, L-tyrosine, L-leucine; located in cytosol
   enzyme: phenylalanine transaminase [Petunia x hybrida], encoded by PPY-AT
   enzyme: phenylalanine transaminase [Bacillus subtilis], encoded by hisC, aroJ
9. 3-phenyl-2-oxopropanoate + H2O + CO2 <=> H+ + prephenate (EC 4.2.1.51; PREPHENATEDEHYDRAT-RXN)
   enzyme: prephenate dehydratase [Escherichia coli], encoded by pheA (b2599); inhibited by cis-aconitate (competitive), chorismate, α-oxo-1-carboxy-5,6-dihydrothiopyranpropanoate S-oxide (competitive), 5,5'-dithio-bis-2-nitrobenzoate, N-ethylmaleimide, tetranitromethane, trans-aconitate (competitive), L-phenylalanine (allosteric), α-oxo-1-carboxy-4-tetrahydrothiopyranpropanoate S-oxide (competitive); located in cytosol
   enzyme: prephenate dehydratase, gene not recorded (protein PheA); activated by L-methionine (allosteric), L-leucine (allosteric); inhibited by L-phenylalanine (competitive), L-tryptophan (competitive)
   enzyme: prephenate dehydratase [Pseudomonas aeruginosa], encoded by pheC (PA3475)
   enzyme: prephenate dehydratase [Bacillus subtilis], encoded by pheA
10. prephenate <=> chorismate (EC 5.4.99.5; CHORISMATEMUT-RXN)
   enzyme: chorismate mutase [Arabidopsis thaliana], encoded by AtCM2 (At5g10870); located in cytosol
   enzyme: chorismate mutase [Salinispora tropica], encoded by Strop_3818 (A4XBF0)
   enzyme: chorismate mutase, gene not recorded (protein AroH); inhibited by prephenate
   enzyme: chorismate mutase [Escherichia coli], encoded by tyrA (b2600); inhibited by L-tyrosine, prephenate; located in cytosol
   enzyme: chorismate mutase [Arabidopsis thaliana], encoded by AtCM1 (At3g29200); activated by L-tryptophan (allosteric); inhibited by L-phenylalanine (allosteric), L-tyrosine (allosteric); located in chloroplast
   enzyme: chorismate mutase [Arabidopsis thaliana], encoded by CM3 (At1g69370); activated by L-tryptophan (allosteric); inhibited by L-tyrosine (allosteric), L-phenylalanine (allosteric); located in chloroplast
   enzyme: chorismate mutase [Escherichia coli], encoded by pheA (b2599); inhibited by (S)-2-hydroxyglutarate, prephenate (competitive), citrate (competitive), L-phenylalanine (allosteric), 2,4,6-trinitrobenzene sulfonate; located in cytosol
   enzyme: chorismate mutase [Bacillus subtilis], encoded by aroA
   enzyme: chorismate mutase [Bacillus subtilis], encoded by aroH; located in cytosol
11. chorismate => 4-hydroxybenzoate + pyruvate (EC 4.1.3.40; CHORPYRLY-RXN)
   enzyme: chorismate lyase [Methanocaldococcus jannaschii], encoded by MJ0807
   enzyme: chorismate lyase, gene not recorded
   enzyme: chorismate lyase [Escherichia coli], encoded by ubiC (b4039); inhibited by 3-(carboxymethylaminomethyl)-4-hydroxybenzoate (competitive), 4-hydroxybenzaldehyde (competitive), vanillate (competitive), 4-hydroxybenzoate (competitive); located in cytosol
   enzyme: chorismate lyase [Marinomonas mediterranea MMB-1], encoded by bmp6 (F2K0Z1)
   enzyme: chorismate lyase [Hormoscilla spongeliae SP12], encoded by bmp6 (A0A1S6M1P0)
   enzyme: chorismate lyase [Synechocystis sp. PCC 6803], encoded by sll1797 (P73322)
   enzyme: chorismate lyase [Mycobacterium bovis], encoded by Mb2973c (BQ2027_MB2973C)
   enzyme: chorismate lyase [Pseudoalteromonas luteoviolacea 2ta16], encoded by bmp6 (V4HSG8)
   enzyme: chorismate lyase [Mycobacterium tuberculosis], encoded by Rv2949c
   follows step 7
12. prenyl diphosphate + isopentenyl diphosphate => geranyl diphosphate + diphosphate (EC 2.5.1.1; GPPSYN-RXN)
   enzyme: dimethylallyltransferase [Saccharomyces cerevisiae], encoded by FPP1 (YJL167W); located in cytoplasm
   enzyme: dimethylallyltransferase [Homo sapiens], encoded by FDPS (P14324); cofactors: Mg2+
   enzyme: geranyl pyrophosphate synthase [Hevea brasiliensis], encoded by hbgg (Q94ID7)
   enzyme: geranyl diphosphate synthase [Penicillium aethiopicum], encoded by VrtD (D7PHZ5)
   enzyme: geranylpyrophosphate synthase [Arabidopsis thaliana], encoded by GPPS (At2g34630); located in chloroplast
   enzyme: dimethylallyltranstransferase [Methanothermobacter marburgensis], encoded by idsA (MTBMA_c05390); activated by Mn2+ (allosteric), Mg2+ (allosteric)
   enzyme: geranyl pyrophosphate synthase [Mentha x piperita], encoded by GPPS-lsu (Q9SBR3) + GPPS-ssu (Q9SBR4); inhibited by zoledronate (competitive), pamidronate, minodronate (competitive), alendronate, herbicide 14A, risedronate
   enzyme: geranyl diphosphate synthase, gene not recorded (protein GPPS.SSU + GPPS.LSU)
   enzyme: geranyl diphosphate synthase, gene not recorded (protein stellata-2,6,19-triene synthase); cofactors: Mg2+
   enzyme: geranyl pyrophosphate synthase [Capsicum annuum], encoded by GGPPS (P80042)
   enzyme: dimethylallyltransferase [Homo sapiens], encoded by GGPS1 (O95749)
   enzyme: dimethylallyltranstransferase [Artemisia annua], encoded by FPS1 (CTI12_AA043570)
   enzyme: dimethylallyltranstransferase [Arabidopsis thaliana], encoded by FPS1 (At5g47770)
   enzyme: geranyl diphosphate synthase [Escherichia coli], encoded by ispA (b0421); cofactors: Mg2+; inhibited by iodoacetamide; located in cytosol
   enzyme: geranyl diphosphate synthase [Ips pini], encoded by GPPS (Q58GE8)
   enzyme: geranyl diphosphate synthase [Clarkia breweri], encoded by GPPS.LSU, GPPS.SSU
   enzyme: geranyl diphosphate synthase [Aspergillus stellatus], encoded by Stl-SS
13. geranyl diphosphate + isopentenyl diphosphate => (2E,6E)-farnesyl diphosphate + diphosphate (EC 2.5.1.10; FPPSYN-RXN)
   enzyme: farnesyl diphosphate synthase, gene not recorded (protein stellata-2,6,19-triene synthase); cofactors: Mg2+
   enzyme: ω,E,E-farnesyl diphosphate synthase [Homo sapiens], encoded by GGPS1 (O95749)
   enzyme: ω,E,E-farnesyl diphosphate synthase [Ginkgo biloba], encoded by FPS (Q5YJK5); located in cytosol
   enzyme: ω,E,E-farnesyl diphosphate synthase [Mycobacterium tuberculosis], encoded by Rv3398c; cofactors: Mg2+
   enzyme: ω,E,E-farnesyl diphosphate synthase [Capsicum annuum], encoded by GGPPS (P80042)
   enzyme: ω,E,E-farnesyl diphosphate synthase [Arabidopsis thaliana], encoded by FPS1 (At5g47770), FPS2 (At4g17190)
   enzyme: ω,E,E-farnesyl diphosphate synthase [Methanothermobacter marburgensis], encoded by idsA (MTBMA_c05390); activated by Mg2+ (allosteric), Mn2+ (allosteric)
   enzyme: farnesyl diphosphate synthase [Escherichia coli], encoded by ispA (b0421); cofactors: Mg2+; inhibited by iodoacetamide; located in cytosol
   enzyme: ω,E,E-farnesyl diphosphate synthase [Homo sapiens], encoded by FDPS (P14324); cofactors: Mg2+
   enzyme: farnesyl pyrophosphate synthase [Hevea brasiliensis], encoded by hbgg (Q94ID7)
   enzyme: farnesyl diphosphate synthase, gene not recorded (protein phomopsene synthase)
   enzyme: ω,E,E-farnesyl diphosphate synthase [Saccharomyces cerevisiae], encoded by FPP1 (YJL167W); located in cytoplasm
   enzyme: farnesyl diphosphate synthase [Solanum lycopersicum], encoded by LeFPS1 (O65004); cofactors: Mg2+
   enzyme: farnesyl diphosphate synthase [Diaporthe amygdali], encoded by PS
   enzyme: farnesyl diphosphate synthase [Aspergillus stellatus], encoded by Stl-SS
14. (2E,6E)-farnesyl diphosphate + 5 isopentenyl diphosphate => all-trans-octaprenyl diphosphate + 5 diphosphate (EC 2.5.1.90; RXN-8992)
   enzyme: all-trans-octaprenyl-diphosphate synthase [Escherichia coli], encoded by ispB (b3187); cofactors: Mg2+; located in cytosol
   enzyme: octaprenyl diphosphate synthase, gene not recorded (protein solanesyl diphosphate synthase monomer)
15. all-trans-octaprenyl diphosphate + 4-hydroxybenzoate => 3-octaprenyl-4-hydroxybenzoate + diphosphate (EC 2.5.1.39; 4OHBENZOATE-OCTAPRENYLTRANSFER-RXN)
   enzyme: 4-hydroxybenzoate octaprenyltransferase [Escherichia coli], encoded by ubiA (b4040); cofactors: Mg2+; activated by CHAPS; inhibited by deoxycholate, Triton X-100, Tween 80; located in inner membrane (sensu Gram-negative Bacteria)
   follows step 11
16. H+ + 3-octaprenyl-4-hydroxybenzoate => 2-octaprenylphenol + CO2 (EC 4.1.1.98; 3-OCTAPRENYL-4-OHBENZOATE-DECARBOX-RXN)
   enzyme: 3-octaprenyl-4-hydroxybenzoate decarboxylase [Escherichia coli], encoded by ubiD (b3843); cofactors: prenylated FMNH2, Mn2+; activated by L-dithiothreitol, methanol; inhibited by EDTA; located in cytosol, inner membrane (sensu Gram-negative Bacteria)
   enzyme: 3-octaprenyl-4-hydroxybenzoate decarboxylase [Synechocystis sp. PCC 6803], encoded by ubiD (sll0936)
17. 2-octaprenylphenol + oxygen + NADPH + H+ => 3-(all-trans-octaprenyl)benzene-1,2-diol + H2O + NADP+ (EC 1.14.13.240; 2-OCTAPRENYLPHENOL-HYDROX-RXN)
   enzyme: 2-octaprenylphenol 6-hydroxylase [Neisseria meningitidis], encoded by ubiM (E0N696)
   enzyme: 2-octaprenylphenol 6-hydroxylase [Escherichia coli], encoded by ubiI (b2906); located in cytosol
18. S-adenosyl-L-methionine + 3-(all-trans-octaprenyl)benzene-1,2-diol => H+ + 2-methoxy-6-(all-trans-octaprenyl)phenol + S-adenosyl-L-homocysteine (EC 2.1.1.222; 2-OCTAPRENYL-6-OHPHENOL-METHY-RXN)
   enzyme: 2-octaprenyl-6-hydroxyphenol methylase [Escherichia coli], encoded by ubiG (b2232); located in cytosol, inner membrane (sensu Gram-negative Bacteria)
19. 2-methoxy-6-(all-trans-octaprenyl)phenol + oxygen + NADPH + H+ => 2-methoxy-6-all trans-octaprenyl-1,4-benzoquinol + H2O + NADP+ (EC 1.14.13.M56; 2-OCTAPRENYL-6-METHOXYPHENOL-HYDROX-RXN)
   enzyme: 2-octaprenyl-6-methoxyphenol 4-hydroxylase [Escherichia coli], encoded by ubiH (b2907); located in cytosol
   enzyme: 2-methoxy-6-(all-trans-octaprenyl)phenol 4-hydroxylase [Neisseria meningitidis], encoded by ubiM (E0N696)
20. S-adenosyl-L-methionine + 2-methoxy-6-all trans-octaprenyl-1,4-benzoquinol => H+ + S-adenosyl-L-homocysteine + 6-methoxy-3-methyl-2-all-trans-octaprenyl-1,4-benzoquinol (EC 2.1.1.201; 2-OCTAPRENYL-METHOXY-BENZOQ-METH-RXN)
   enzyme: 2-octaprenyl-6-methoxy-1,4-benzoquinol methylase [Escherichia coli], encoded by ubiE (b3833); located in cytosol
21. 6-methoxy-3-methyl-2-all-trans-octaprenyl-1,4-benzoquinol + oxygen + a reduced unknown electron carrier => 3-demethylubiquinol-8 + H2O + an oxidized unknown electron carrier (EC 1.14.99.60; OCTAPRENYL-METHYL-METHOXY-BENZOQ-OH-RXN)
   enzyme: 2-octaprenyl-3-methyl-6-methoxy-1,4-benzoquinol hydroxylase [Escherichia coli], encoded by ubiF (b0662); located in cytosol
   enzyme: 5-demethoxyubiquinol-8 5-hydroxylase [Neisseria meningitidis], encoded by ubiM (E0N696)
22. S-adenosyl-L-methionine + 3-demethylubiquinol-8 => H+ + ubiquinol-8 + S-adenosyl-L-homocysteine (EC 2.1.1.64; DHHB-METHYLTRANSFER-RXN)
   enzyme: 3-demethylubiquinone-8 3-O-methyltransferase [Escherichia coli], encoded by ubiG (b2232); cofactors: Zn2+; activated by L-dithiothreitol; located in cytosol, inner membrane (sensu Gram-negative Bacteria)
23. chorismate <=> isochorismate (EC 5.4.4.2; ISOCHORSYN-RXN)
   enzyme: isochorismate synthase [Arabidopsis thaliana], encoded by ICS1 (At1g74710); located in chloroplast
   enzyme: isochorismate synthase [Pseudomonas aeruginosa], encoded by pchA (PA4231)
   enzyme: vibriobactin-specific isochorismate synthase [Vibrio cholerae], encoded by vibC (VC_0773)
   enzyme: isochorismate synthase [Bacillus subtilis], encoded by menF (BSU30830), dhbC (BSU31990)
   enzyme: isochorismate synthase, gene not recorded; cofactors: Mg2+
   enzyme: isochorismate synthase [Escherichia coli], encoded by entC (b0593); cofactors: Mg2+
   enzyme: isochorismate synthase [Escherichia coli], encoded by menF (b2265); cofactors: Mg2+; inhibited by N-ethylmaleimide, 2-mercaptoethanol, L-dithiothreitol; located in cytosol
   enzyme: isochorismate synthase [Yersinia enterocolitica], encoded by irp9 (Q9X9I8)
   enzyme: isochorismate synthase [Catharanthus roseus], encoded by ICS
   follows step 7, 10
24. H+ + isochorismate + 2-oxoglutarate => 2-succinyl-5-enolpyruvoyl-6-hydroxy-3-cyclohexene-1-carboxylate + CO2 (EC 2.2.1.9; 2.5.1.64-RXN)
   enzyme: 2-succinyl-6-hydroxy-2,4-cyclohexadiene-1-carboxylate synthase, gene not recorded (protein PHYLLO [multifunctional])
   enzyme: 2-succinyl-5-enolpyruvyl-6-hydroxy-3-cyclohexene-1-carboxylate synthase [Bacillus subtilis], encoded by menD (BSU30820)
   enzyme: 2-succinyl-5-enolpyruvyl-6-hydroxy-3-cyclohexene-1-carboxylate synthase, gene not recorded; cofactors: thiamine diphosphate, Mn2+
   enzyme: 2-succinyl-5-enolpyruvyl-6-hydroxy-3-cyclohexene-1-carboxylate synthase [Escherichia coli], encoded by menD (b2264); cofactors: thiamine diphosphate, Mg2+, Mn2+; inhibited by tetrahydrothiamine diphosphate
   enzyme: 2-succinyl-5-enolpyruvyl-6-hydroxy-3-cyclohexene-1-carboxylate synthase [Enterococcus faecalis], encoded by menD (EF_0448)
   enzyme: 2-succinyl-5-enolpyruvyl-6-hydroxy-3-cyclohexene-1-carboxylate synthase [Synechocystis sp. PCC 6803], encoded by menD (sll0603)
   enzyme: 2-succinyl-5-enolpyruvyl-6-hydroxy-3-cyclohexene-1-carboxylate synthase [Arabidopsis thaliana], encoded by PHYLLO; located in chloroplast
25. 2-succinyl-5-enolpyruvoyl-6-hydroxy-3-cyclohexene-1-carboxylate => (1R,6R)-6-hydroxy-2-succinylcyclohexa-2,4-diene-1-carboxylate + pyruvate (EC 4.2.99.20; RXN-9310)
   enzyme: (1R,6R)-2-succinyl-6-hydroxy-2,4-cyclohexadiene-1-carboxylate synthase [Escherichia coli], encoded by menH (b2263); located in cytosol
   enzyme: (1R,6R)-2-succinyl-6-hydroxy-2,4-cyclohexadiene-1-carboxylate synthase, gene not recorded (protein PHYLLO [multifunctional])
   enzyme: (1R,6R)-2-succinyl-6-hydroxy-2,4-cyclohexadiene-1-carboxylate synthase [Arabidopsis thaliana], encoded by PHYLLO; located in chloroplast
26. (1R,6R)-6-hydroxy-2-succinylcyclohexa-2,4-diene-1-carboxylate => 2-succinylbenzoate + H2O (EC 4.2.1.113; O-SUCCINYLBENZOATE-COA-SYN-RXN)
   enzyme: o-succinylbenzoate synthase, gene not recorded (protein PHYLLO [multifunctional])
   enzyme: o-succinylbenzoate synthase [Escherichia coli], encoded by menC (b2261); cofactors: Mg2+; located in cytosol
   enzyme: O-succinylbenzoate synthase, gene not recorded; cofactors: thiamine diphosphate, Mn2+
   enzyme: o-succinylbenzoate synthase [Bacillus subtilis], encoded by menC (BSU30780)
   enzyme: o-succinylbenzoate synthase [Arabidopsis thaliana], encoded by PHYLLO; located in chloroplast

Identifier: ALL-CHORISMATE-PWY
Sub-pathways: superpathway of tetrahydrofolate biosynthesis; menaquinol-8 biosynthesis; demethylmenaquinol-8 biosynthesis I; 2-carboxy-1,4-naphthoquinol biosynthesis; enterobactin biosynthesis; superpathway of ubiquinol-8 biosynthesis (early decarboxylation); superpathway of aromatic amino acid biosynthesis
Expected taxonomic range: Bacteria
Key reactions: 2-octaprenyl-6-hydroxyphenyl methylase; farnesyl diphosphate synthase; 2-octaprenyl-6-hydroxyphenyl methylase; farnesyl diphosphate synthase; prephenate dehydratase; prephenate dehydrogenase; prephenate dehydrogenase; prephenate dehydratase; 2,3-dihydroxybenzoyl-[EntB]:seryl-[EntF] 2,3-dihydroxybenzoate transferase; enterobactin synthase; o-succinylbenzoate-CoA ligase; dihydrofolate reductase; dihydroneopterin aldolase; dihydrofolate reductase; dihydroneopterin aldolase

Summary:
chorismate is the principal common precursor of the aromatic amino acids L-tryptophan, L-tyrosine and L-phenylalanine, as well as the essential compounds tetrahydropteroyl mono-L-glutamate, ubiquinone-8, menaquinol-8 and enterobactin (enterochelin). The pathway from D-erythrose 4-phosphate to chorismate is known as the common pathway, or shikimate pathway. A review of the elucidation of the common pathway and its terminal pathway branches to the aromatic amino acids can be found in Pittard, J. and J. Yang (2008) "Biosynthesis of the Aromatic Aminio Acids." EcoSal 3.6.1.8 [ECOSAL].
